EC 1.14.16.2: tyrosine 3-monooxygenase (BRENDA) (part 3 of 8)
Reaction: L-tyrosine + tetrahydrobiopterin + O2 = L-Dopa + 4a-hydroxytetrahydrobiopterin
Post-translational modification in Rattus norvegicus: no glycoprotein [Fitzpatrick 1990]; phosphoprotein (phosphorylation occurs at S8, S19, S31 and S40. Neither cAMP-dependent protein kinase nor extracellular signal-regulated kinase 2 activity for phosphorylation of tyrosine hydroxylase is affected by pre-existing phosphorylations. Phosphorylation of S40 by cAMP-dependent protein kinase is inhibited by bound dopamine) [Royo 2006]; phosphoprotein (the enzyme is regulated by phosphorylation of Ser19, Ser31, and Ser40, overview) [Asmus 2008]; phosphoprotein (phosphorylation activates the tyrosine hydroxylase) [Bodnar 2007]; phosphoprotein (phosphorylation of Ser40 activtes the enzyme by reversing the inhibition by dopamine binding) [Gordon 2008]; phosphoprotein (reversible phosphorylation at Ser40 is required for enzyme activation, inhibited by the nociceptin/orphanin FQ-NOP receptor system, while phosphorylation on Ser31 is unaffected) [Olianas 2008]; phosphoprotein (AMP-activated protein kinase activates the enzyme by reversible phosphorylation at Ser19, Ser31, and Ser40, activated by 5-aminoimidazole-4-carboxamide-1-beta-4-ribofuranoside and inhibited by PD-098059, compound C and 5'-amino-5'-dAdo, PD-098059 specifically inhibits phosphorylation at Ser31 without affecting phosphorylation at Ser19 and Ser40) [Fukuda 2007]; phosphoprotein (the enzyme is phosphorylated at Ser19, Ser31, and Ser40, leading to its activation) [Perfume 2007]; phosphoprotein (phosphorylation of Ser40 activates the enzyme) [Wang 2011]; phosphoprotein (enzyme molecules phosphorylated at their Ser31 and Ser40 are localized predominantly in the cytoplasm of PC12D cells. However, those molecules phosphorylated at Ser19 are found mainly in the nucleus, whereas they are negligible in the cytoplasm. The phosphorylation of the N-terminal portion regulates the degradation of this enzyme by the ubiquitin-proteasome pathway) [Nakashima 2011]; phosphoprotein (the enzyme is phosphorylated at Ser40 by protein kinase A) [Zhang 2014]; phosphoprotein [Briggs 2014b]; phosphoprotein (phosphorylation at the Ser-31 site may regulate enzyme subcellular localization by enabling its transport along microtubules and is necessary for enzyme association with vesicles) [Jorge-Finnigan 2017]; phosphoprotein (phosphorylated at Ser19 and Ser31) [Senthilkumaran 2016]
Variants in Rattus norvegicus: investigation of the role of several amino acid residues in binding of substrate and ligands by site-specific mutagenesis [Goodwill 1998]; D425V (335fold reduced tyrosine hydroxylation/dopa formation activity, 120fold reduced reaction velocity with tyrosine, 3fold enhanced phenylalanine hydroxylation activity, active site mutant) [Daubner 2000]; H323Y (enhanced Km for tyrosine, 4.5fold enhanced phenylalanine hydroxylation activity, active site mutant) [Daubner 2000]; active site mutants of phenylalanine hydroxylase lead to highly increased tyrosine hydroxylation activity of the enzyme mutants [Daubner 2000]; Q310H (4fold reduced tyrosine hydroxylation/dopa formation activity, slightly enhanced phenylalanine hydroxylation activity, active site mutant) [Daubner 2000]; Y371F (increased Km for tyrosine and pterin cosubstrates, highly decreased Km for phenylalanine) [Daubner 1998]; S19E (similar steady-state parameters and similar binding affinity for catecholamines to wild-type enzyme. Inactivated 1.8fold slower than the wild-type enzyme at 42°C in presence of 2% glycerol) [Royo 2005]; S31E (similar steady-state parameters and similar binding affinity for catecholamines to wild-type enzyme. Inactivated 1.8fold slower than the wild-type enzyme at 42°C in presence of 2% glycerol) [Royo 2005]; S40E (inactivated 1.6fold faster than the wild-type enzyme at 42°C in presence of 2% glycerol) [Royo 2005]; S8E (similar steady-state parameters and similar binding affinity for catecholamines to wild-type enzyme. More stable than wild-type enzyme at 42°C in presence of 2% glycerol) [Royo 2005]; E376H (iron content is not significantly altered. Pterin oxidation at 1.2% of the wild-type activity. Tyrosine hydroxylation is less than 0.4% of the wild-type value) [Fitzpatrick 2003]; E376Q (iron content is not significantly altered. Pterin oxidation at 0.4% of the wild-type activity. Tyrosine hydroxylation is 0.39% of the wild-type value) [Fitzpatrick 2003]; H331E (iron content is not significantly altered) [Fitzpatrick 2003]; H331E/E376H (mutant enzyme contains significantly less iron than the wild-type enzyme. Pterin oxidation at 0.21% of the wild-type activity. Tyrosine hydroxylation is less than 0.4% of the wild-type value) [Fitzpatrick 2003]; H331Q (mutant enzyme is not successfully expressed. Pterin oxidation at 2.4% of the wild-type activity. Tyrosine hydroxylation is less than 0.002% of the wild-type value) [Fitzpatrick 2003]; H336E (significant decrease in iron content. Pterin oxidation at 6.3% of the wild-type activity. Tyrosine hydroxylation is 0.78% of the wild-type value) [Fitzpatrick 2003]
Variants in Rattus norvegicus: H336Q (iron-free mutant enzyme. Pterin oxidation at 11.9% of the wild-type activity. Tyrosine hydroxylation is 3.7% of the wild-type value) [Fitzpatrick 2003]; S19E (mimics phosphorylation at S19) [Royo 2006]; S19E/S40E (mimics phosphorylation at S19S40) [Royo 2006]; S31E (mimics phosphorylation at S31) [Royo 2006]; S40E (mimics phosphorylation at S40) [Royo 2006]; S8E (mimics phosphorylation at S8) [Royo 2006]; E332A (the E332A mutant hydroxylates less than 1% L-tyrosine compared to wild type and does not produce 4a-hydroxytetrahydrobiopterin) [Chow 2009]; S395A (the S395A mutant produces 4a-hydroxytetrahydrobiopterin at the same rate as wild type, but does so in predominantly uncoupled reaction (2% of wild type enzyme L-tyrosine hydroxylation)) [Chow 2009]; DELTA1-120 (not inhibited by dopamine) [Daubner 2011]; DELTA1-32 (90% inhibited by dopamine) [Daubner 2011]; DELTA1-68 (not inhibited by dopamine) [Daubner 2011]; DELTA1-76 (not inhibited by dopamine) [Daubner 2011]; S19E (investigation of regulation by phosphorylation) [Daubner 2011]; S19E/S40E (investigation of regulation by phosphorylation, slight decrease in KM value for tetrahydrobiopterin, slight increase in Vmax value) [Daubner 2011]; S31E (good mimic of phosphorylated wild type protein) [Daubner 2011]; S40E (good mimic of phosphorylated wild type protein) [Daubner 2011]; S8E (investigation of regulation by phosphorylation) [Daubner 2011]; W166F/W233F/W372F (tryptophan-free enzyme with wild-type activity) [Wang 2011]; W166F/W233F/W372F/F14W (introduced tryptophan residue in regulatory domain) [Wang 2011]; W166F/W233F/W372F/F34W (introduced tryptophan residue in regulatory domain) [Wang 2011]; W166F/W233F/W372F/F74W (introduced tryptophan residue in regulatory domain) [Wang 2011]; D425A (the mutant shows strongly reduced activity compared to the wild type enzyme) [Daubner 2013]; D425C (the mutant shows strongly reduced activity compared to the wild type enzyme) [Daubner 2013]; D425E (the mutant shows strongly reduced activity compared to the wild type enzyme) [Daubner 2013]; D425F (the mutant shows strongly reduced activity compared to the wild type enzyme) [Daubner 2013]; D425G (the mutant shows strongly reduced activity compared to the wild type enzyme) [Daubner 2013]; D425H (the mutant shows strongly reduced activity compared to the wild type enzyme) [Daubner 2013]; D425I (the mutant shows strongly reduced activity compared to the wild type enzyme) [Daubner 2013]
Variants in Rattus norvegicus: D425K (the mutant shows strongly reduced activity compared to the wild type enzyme) [Daubner 2013]; D425L (the mutant shows strongly reduced activity compared to the wild type enzyme) [Daubner 2013]; D425M (the mutant shows strongly reduced activity compared to the wild type enzyme) [Daubner 2013]; D425N (the mutant shows strongly reduced activity compared to the wild type enzyme) [Daubner 2013]; D425Q (the mutant shows strongly reduced activity compared to the wild type enzyme) [Daubner 2013]; D425R (the mutant shows strongly reduced activity compared to the wild type enzyme) [Daubner 2013]; D425S (the mutant shows strongly reduced activity compared to the wild type enzyme) [Daubner 2013]; D425T (the mutant shows strongly reduced activity compared to the wild type enzyme) [Daubner 2013]; D425V (the mutant shows strongly reduced activity compared to the wild type enzyme) [Daubner 2013]; D425W (inactive) [Daubner 2013]; D425Y (the mutant shows strongly reduced activity compared to the wild type enzyme) [Daubner 2013]; Q424A (the mutant shows reduced activity compared to the wild type enzyme) [Daubner 2013]; Q426A (the mutant strongly reduced activity compared to the wild type enzyme) [Daubner 2013]; T427A (the mutant shows reduced activity compared to the wild type enzyme) [Daubner 2013]; Y423A (the mutant shows reduced activity compared to the wild type enzyme) [Daubner 2013]; A297L (the mutation mediates high affinity dopamine inhibition through Vmax reduction and increasing the Km value for the cofactor) [Briggs 2014b]; D299N (inactive) [Briggs 2014b]; D361N (the mutant shows increased Vmax compared to the wild type enzyme) [Briggs 2014b]; E362Q (the mutant shows reduced Vmax compared to the wild type enzyme) [Briggs 2014b]; E362R/E365R (the mutation mediates high affinity dopamine inhibition through Vmax reduction and increasing the Km value for the cofactor) [Briggs 2014b]; E365Q (the mutant shows reduced Vmax compared to the wild type enzyme) [Briggs 2014b]; K170E/L480A (inactive) [Briggs 2014b]; K366L (the mutant shows reduced Vmax compared to the wild type enzyme) [Briggs 2014b]; R298L (inactive) [Briggs 2014b]; R37E/R38E (the Km value for tetrahydrobiopterin measured for the mutant is approximately half that of the wild type enzyme) [Briggs 2014b]; S368A (the mutation mediates high affinity dopamine inhibition through Vmax reduction and increasing the Km value for the cofactor) [Briggs 2014b]; S31A (the mutant is not phosphorlyated) [Jorge-Finnigan 2017]
Variants in Rattus norvegicus: S31E (phospho-mimic mutant) [Jorge-Finnigan 2017]
Subunits in Rattus norvegicus: tetramer (4 * 62000) [Kaufman 1987]; tetramer (4 * 60000, SDS-PAGE) [Kaufman 1987, Richtand 1985]; tetramer (4 * 59000, SDS-PAGE) [Kaufman 1987, Fujisawa 1987, Okuno 1982]; tetramer (4 * 63300, SDS-PAGE) [Nelson 1987]; tetramer (4 * 56000, about, pheochromocytoma tumor, SDS-PAGE and amino acid sequence analysis) [Tank 1987]; tetramer (4 * 55000, recombinant enzyme, SDS-PAGE) [Fitzpatrick 1990]; homotetramer [Zhang 2014]; homotetramer (4 * 70000, calculated from amino acid sequence) [Briggs 2014b]; x * 60000, SDS-PAGE [Jorge-Finnigan 2017]
Molecular weight in Rattus norvegicus: peripheral noradrenergic neurons in superior cervical ganglion: MW 130000 Da [Kaufman 1987]; high molecular weight of brain enzyme is partly due to association with RNA. This makes it difficult to decide whether tyrosine hydroxylase molecules of different structure are present in the various regions of the brain, cell bodies of noradrenergic neurons: MW 200000 Da, substancia nigra and caudate nucleus, dopaminergic neurons: MW 65000 Da [Kaufman 1987]; 59000 Da (4 * 59000, SDS-PAGE) [Kaufman 1987, Fujisawa 1987, Okuno 1982]; 60000 Da (4 * 60000, SDS-PAGE) [Kaufman 1987, Richtand 1985]; 62000 Da (4 * 62000) [Kaufman 1987]; 260000 Da (from adrenal medulla) [Kaufman 1987]; 63300 Da (4 * 63300, SDS-PAGE) [Nelson 1987]; 239000 Da (brain, gel filtration) [Nelson 1987]; 260000 Da (gel filtration) [Fujisawa 1987, Okuno 1982]; 56000 Da (4 * 56000, about, pheochromocytoma tumor, SDS-PAGE and amino acid sequence analysis) [Tank 1987]; 225000 Da (pheochromocytoma tumors, asymmetric protein, native PAGE, gel filtration and sucrose density gradient centrifugation) [Tank 1987]; 55000 Da (4 * 55000, recombinant enzyme, SDS-PAGE) [Fitzpatrick 1990]; 250000 Da (gel filtration) [Fitzpatrick 1990]; 24000 Da (sucrose density gradient centrifugation) [Richtand 1985]; 300000 Da (gel filtration) [Briggs 2014b]
pH optimum in Rattus norvegicus: pH profile is affected by a variety of conditions: enzymatic phosphorylation by cAMP-dependent protein kinase, calmodulin-dependent protein kinase II and presence of polyanions [Fujisawa 1987]; 5.4-5.5 (crude extract) [Fujisawa 1987]; 6-7.5 (purified enzyme) [Fujisawa 1987]; 6.2 [Tank 1987, Richtand 1985]; 7 (broad optimum, recombinant enzyme) [Fitzpatrick 1990]; 7.1 [Fitzpatrick 1990]; 5.9 (nonphosphorylated enzyme) [Richtand 1985]; 6-7.5 [Okuno 1982]; 7.1 (assay at) [Hillas 1996]; 6 (assay at) [Xu 1998, Fukuda 2007]; 7 [Haavik 1997]; 5.5-6 (striatal homogenate) [Khan 2004]; 7 (assay at) [Perfume 2008, Perfume 2007]; 7.4 (assay at) [Gordon 2008]; 6.8 (assay at) [Chen 2008]
pH range in Rattus norvegicus: 5.9-7.4 (activity declines precipitously below pH 5.9 and above pH 7.4) [Richtand 1985]; 5.5-6.8 (pH 5.0: less than 5% of maximal activity, pH 5.5-6.0: optimum, pH 6.8: about 30% of maximal activity, striatal homogenate) [Khan 2004]
Temperature optimum in Rattus norvegicus: 30 °C (assay at) [Fujisawa 1987, Chen 2008]; 37 °C (assay at) [Tank 1987, Richtand 1985, Xu 1998, Perfume 2008, Fukuda 2007, Perfume 2007]; 25 °C (assay at) [Hillas 1996]; 25-30 °C (assay at) [Gordon 2008]
Thermal stability in Rattus norvegicus: 50 °C (half-life of activated, phosphorylated enzyme: 5 min, half-life of nonphosphorylated enzyme: 15 min) [Kaufman 1987]; 37 °C (unstable in presence of phosphatidylinositol or NaCl at high concentration, but relatively stable in presence of heparin) [Richtand 1985]; 4 °C (5 h, without stabilizing agent, complete loss of activity) [Okuno 1982]; 42 °C (or below, all mutant enzymes are stable for at least 1 h) [Royo 2005]; 45 °C (in presence of 2% glycerol, enzymes lose activity in time-dependent manner) [Royo 2005]; 50 °C (in presence of 10% glycerol, all mutant enzymes are stable for at least 1 h) [Royo 2005]
Stability in Rattus norvegicus: phosphorylated enzyme is less stable than nonphosphorylated form [Kaufman 1987]; EDTA, 0.1 mM stabilizes [Fujisawa 1987, Okuno 1982]; glycerol, 25% stabilizes [Fujisawa 1987, Okuno 1982]; Tween 80, 0.05% stabilizes [Fujisawa 1987, Okuno 1982]; heparin stabilizes [Richtand 1985]
Storage in Rattus norvegicus: -80°C, 0.05% Tween 80, 1 mM EDTA, 25% glycerol, 3 months [Fujisawa 1987]; 4°C, 24 h, 0.05% Tween 80, 1 mM EDTA, 25% glycerol, 68% loss of activity [Fujisawa 1987]; 4°C, 5 h, without stabilizing agents, almost complete loss of activity [Fujisawa 1987, Okuno 1982]; -80°C, 0.05% Tween 80, 0.1 mM EDTA, 25% glycerol, 5 mM sodium phosphate buffer, pH 7.5, 3 months without loss of activity [Okuno 1982]
Crystal structure in Rattus norvegicus: 3D-structure model, ligand binding of pterin analogues [Goodwill 1998]; crystals of the binary complex with iron and 7,8-dihydrobiopterin obtained by equilibrium dialysis, solutions degassed by helium and crystal growth in nitrogen atmosphere at 4°C [Goodwill 1998]
Cloning in Rattus norvegicus: expression in Spodoptera frugiperda cells via baculovirus expression system [Fitzpatrick 1990]; expression in Escherichia coli [Goodwill 1998]; expression of wild-type and mutant enzymes in Escherichia coli [Daubner 2000, Daubner 1998]; expression of mutant enzymes H331E, H336Q, H336E, E376Q, E376H, H331E/E376H in Escherichia coli BL21 [Fitzpatrick 2003]; expression in Escherichia coli BL21(DE3) as His-tag fusion protein [Royo 2006]; expression analysis [Lemos 2007]; expressed in Escherichia coli BL21(DE3) cells [Chow 2009, Zhang 2014, Briggs 2014b]; expressed in Escherichia coli [Eser 2010]; expressed in Escherichia coli BL21(DE3) pLysS cells [Daubner 2013]; expressed in SN4741 cells [Banerjee 2014]
Purification in Rattus norvegicus: 2 kinetically distinguishable forms of the enzyme: low Km form and high Km form [Nelson 1987]; from brain [Nelson 1987]; recombinant enzyme from Spodoptera frugiperda [Fitzpatrick 1990]; recombinant from Escherichia coli [Goodwill 1998]; recombinant [Hillas 1996]; recombinant wild-type and mutants from Escherichia coli [Daubner 2000]; Ni-affinity chromatography [Royo 2006]; the phosphorylated TyrH is purified by Q-Sepharose column chromatography [Wang 2009]; ammonium sulfate precipitation [Chow 2009]; heparin Sepharose chromatography, incubation with ferrous iron, Q-Sepharose chromatography [Wang 2011]; heparin column chromatography and Superdex 200 gel filtration [Zhang 2014]; ammonium sulfate precipitation, Ni-NTA column chromatography, and Superdex 200 gel filtration [Briggs 2014b]; Ni-NTA column chromatography [Parra 2016]
Application in Rattus norvegicus: analysis (the enzyme is useful for determination of neuronal loss after brain treatment with neurotoxic compounds, overview) [Gomes 2008]
Names used in Rattus norvegicus: TH [Xu 1998, Haavik 1997, Daubner 2000, Daubner 1998, Chuenkova 2006, Talas 2006, Moura 2005, Patsenka 2005]; tyrosine-3-mono-oxygenase [Schmitt 1993]; TyrH [Royo 2006, Wang 2009, Daubner 2013, Zhang 2014]; tyrosine hydroxylase [Royo 2006, Chuenkova 2006, Talas 2006, Moura 2005, Patsenka 2005, Parrish 2008, Perfume 2008, Asmus 2008, Lemos 2007, Bodnar 2007, Mahoney 2007, Hayakawa 2008, Gordon 2008, Olianas 2008, Fukuda 2007, Terpstra 2007, Chevalier 2008, Chen 2008, Zhang 2007b, Perfume 2007, Wallace 2007, Jin 2008, Tank 2008, Wang 2009, Lehtonen 2009]; tyrosine hydroxylase [Chow 2009, James 2008, Lee 2008b, Talas 2009, Daubner 2011, Eser 2010, Wang 2011, Nakashima 2011, Daubner 2013, Zhang 2014, Fatemi Tabatabaie 2017, Chen 2017, Briggs 2014b, Parra 2016, Jorge-Finnigan 2017, Ekhteiari Salmas 2018, Banerjee 2014]; TH1 (isoform) [Jorge-Finnigan 2017]; L-tyrosine hydroxylase [Senthilkumaran 2016]

References:
[Kaufman 1987] Kaufman, S. Aromatic amino acid hydroxylases (1987), The Enzymes, 3rd Ed. (Boyer, P. D. , ed. ), 18, 217-282.
[Nelson 1987] Nelson, T.J.; Kaufman, S. Interaction of tyrosine hydroxylase with ribonucleic acid and purification with DNA-cellulose or poly(A)-sepharose affinity chromatography (1987), Arch. Biochem. Biophys., 257, 69-84.
[Fujisawa 1987] Fujisawa, H.; Okuno, S. Tyrosine 3-monooxygenase from rat adrenals (1987), Methods Enzymol., 142, 63-71.
[Tank 1987] Tank, A.W.; Weiner, N. Tyrosine 3-monooxygenase from rat pheochromocytoma (1987), Methods Enzymol., 142, 71-82.
[Fitzpatrick 1990] Fitzpatrick, P.F.; Chlumsky, L.J.; Dauber, S.C.; O' Malley, K.L. Expression of rat tyrosine hydroxylase in insect tissue culture cells and purification and characterization of the cloned enzyme (1990), J. Biol. Chem., 265, 2042-2047.
[Richtand 1985] Richtand, N.M.; Inagami, T.; Misono, K.; Kuczenski, R. Purification and characterization of rat striatal tyrosine hydroxylase. Comparison of the activation by cyclic AMP-dependent phosphorylation and by other effectors (1985), J. Biol. Chem., 260, 8465-8473.
[Okuno 1982] Okuno, S.; Fujisawa, H. Purification and some properties of tyrosine 3-monooxygenase from rat adrenal (1982), Eur. J. Biochem., 122, 49-55.
[Goodwill 1998] Goodwill, K.E.; Sabatier, C.; Stevens, R.C. Crystal structure of tyrosine hydroxylase with bound cofactor analog and iron at 2.3.ANG. resolution: self-hydroxylation of Phe300 and the pterin-binding site (1998), Biochemistry, 37, 13437-13445.
[Hillas 1996] Hillas, P.J.; Fitzpatrick, P.F. A mechanism for hydroxylation by tyrosine hydroxylase based on partitioning of substituted phenylalanines (1996), Biochemistry, 35, 6969-6975.
[Xu 1998] Xu, Y.; Stokes, A.H.; Roskoski, R.Jr.; Vrana, K.E. Dopamine, in the presence of tyrosinase, covalently modifies and inactivates tyrosine hydroxylase (1998), J. Neurosci. Res., 54, 691-697.
[Schmitt 1993] Schmitt, P.; Reny-Palasse, V.; Bourde, O.; Garcia, C.; Pujol, J.F. Further characterization of the long-term effect of RU24722 on tyrosine hydroxylase in the rat locus coeruleus (1993), J. Neurochem., 61, 1423-1429.
[Haavik 1997] Haavik, J. L-DOPA is a substrate for tyrosine hydroxylase (1997), J. Neurochem., 69, 1720-1728.
[Daubner 2000] Daubner, S.C.; Melendez, J.; Fitzpatrick, P.F. Reversing the substrate specificities of phenylalanine and tyrosine hydroxylase: aspartate 425 of tyrosine hydroxylase is essential for L-DOPA formation (2000), Biochemistry, 39, 9652-9661.
[Daubner 1998] Daubner, S.C.; Fitzpatrick, P.F. Mutation to phenylalanine of tyrosine 371 in tyrosine hydroxylase increases the affinity for phenylalanine (1998), Biochemistry, 37, 16440-16444.
[Royo 2005] Royo, M.; Fitzpatrick, P.F.; Daubner, S.C. Mutation of regulatory serines of rat tyrosine hydroxylase to glutamate: effects on enzyme stability and activity (2005), Arch. Biochem. Biophys., 434, 266-274.
[Fitzpatrick 2003] Fitzpatrick, P.F.; Ralph, E.C.; Ellis, H.R.; Willmon, O.J.; Daubner, S.C. Characterization of metal ligand mutants of tyrosine hydroxylase: insights into the plasticity of a 2-histidine-1-carboxylate triad (2003), Biochemistry, 42, 2081-2088.
[Khan 2004] Khan, H.A. Analytical characterization of a sensitive radioassay for tyrosine hydroxylase activity in rodent striatum (2004), Neurochem. Res., 29, 1467-1472.
[Royo 2006] Royo, M.; Colette Daubner, S. Kinetics of regulatory serine variants of tyrosine hydroxylase with cyclic AMP-dependent protein kinase and extracellular signal-regulated protein kinase 2 (2006), Biochim. Biophys. Acta, 1764, 786-792.
[Chuenkova 2006] Chuenkova, M.V.; Pereiraperrin, M. Enhancement of tyrosine hydroxylase expression and activity by Trypanosoma cruzi parasite-derived neurotrophic factor (2006), Brain Res., 1099, 167-175.
[Talas 2006] Talas, Z.S.; Yurekli, M. The effects of enalapril maleate and cold stress exposure on tyrosine hydroxylase activity in some rat tissues (2006), Cell Biochem. Funct., 24, 537-540.
[Moura 2005] Moura, E.; Pinho Costa, P.M.; Moura, D.; Guimaraes, S.; Vieira-Coelho, M.A. Decreased tyrosine hydroxylase activity in the adrenals of spontaneously hypertensive rats (2005), Life Sci., 76, 2953-2964.
[Patsenka 2005] Patsenka, A.; Antkiewicz-Michaluk, L. Inhibition of rodent brain monoamine oxidase and tyrosine hydroxylase by endogenous compounds - 1,2,3,4-tetrahydro-isoquinoline alkaloids (2005), Pol. J. Pharmacol., 56, 727-734.
[Parrish 2008] Parrish, D.C.; Gritman, K.; Van Winkle, D.M.; Woodward, W.R.; Bader, M.; Habecker, B.A. Postinfarct sympathetic hyperactivity differentially stimulates expression of tyrosine hydroxylase and norepinephrine transporter (2008), Am. J. Physiol. Heart Circ. Physiol., 294, H99-H106.
[Perfume 2008] Perfume, G.; Nabhen, S.L.; Riquelme Barrera, K.; Otero, M.G.; Bianciotti, L.G.; Vatta, M.S. Long-term modulation of tyrosine hydroxylase activity and expression by endothelin-1 and -3 in the rat anterior and posterior hypothalamus (2008), Am. J. Physiol. Regul. Integr. Comp. Physiol., 294, R905-R914.
[Gomes 2008] Gomes, M.Z.; Raisman-Vozari, R.; Del Bel, E.A. A nitric oxide synthase inhibitor decreases 6-hydroxydopamine effects on tyrosine hydroxylase and neuronal nitric oxide synthase in the rat nigrostriatal pathway (2008), Brain Res., 1203, 160-169.
[Asmus 2008] Asmus, S.E.; Anderson, E.K.; Ball, M.W.; Barnes, B.A.; Bohnen, A.M.; Brown, A.M.; Hartley, L.J.; Lally, M.C.; Lundblad, T.M.; Martin, J.B.; Moss, B.D.; Phelps, K.D.; Phillips, L.R.; Quilligan, C.G.; Steed, R.B.; Terrell, S.L.; Warner, A.E. Neurochemical characterization of tyrosine hydroxylase-immunoreactive interneurons in the developing rat cerebral cortex (2008), Brain Res., 1222, 95-105.
[Lemos 2007] Lemos, D.R.; Goodspeed, L.; Tonelli, L.; Antoch, M.P.; Ojeda, S.R.; Urbanski, H.F. Evidence for circadian regulation of activating transcription factor 5 but not tyrosine hydroxylase by the chromaffin cell clock (2007), Endocrinology, 148, 5811-5821.
[Bodnar 2007] Bodnar, I.; Hechtl, D.; Szekacs, D.; Olah, M.; Nagy, G.M. Effect of local (intracerebral and intracerebroventricular) administration of tyrosine hydroxylase inhibitor on the neuroendocrine dopaminergic neurons and prolactin release (2007), Ideggyogy. Sz., 60, 177-181.
[Mahoney 2007] Mahoney, M.M.; Ramanathan, C.; Smale, L. Tyrosine hydroxylase positive neurons and their contacts with vasoactive intestinal polypeptide-containing fibers in the hypothalamus of the diurnal murid rodent, Arvicanthis niloticus (2007), J. Chem. Neuroanat., 33, 131-139.
[Hayakawa 2008] Hayakawa, T.; Kuwahara, S.; Maeda, S.; Tanaka, K.; Seki, M. Fine structural survey of tyrosine hydroxylase immunoreactive terminals in the myenteric ganglion of the rat duodenum (2008), J. Chem. Neuroanat., 36, 191-196.
[Gordon 2008] Gordon, S.L.; Quinsey, N.S.; Dunkley, P.R.; Dickson, P.W. Tyrosine hydroxylase activity is regulated by two distinct dopamine-binding sites (2008), J. Neurochem., 106, 1614-1623.
[Olianas 2008] Olianas, M.C.; Dedoni, S.; Boi, M.; Onali, P. Activation of nociceptin/orphanin FQ-NOP receptor system inhibits tyrosine hydroxylase phosphorylation, dopamine synthesis and dopamine D1 receptor signaling in rat nucleus accumbens and dorsal striatum (2008), J. Neurochem., 107, 544-556.
[Fukuda 2007] Fukuda, T.; Ishii, K.; Nanmoku, T.; Isobe, K.; Kawakami, Y.; Takekoshi, K. 5-Aminoimidazole-4-carboxamide-1-beta-4-ribofuranoside stimulates tyrosine hydroxylase activity and catecholamine secretion by activation of AMP-activated protein kinase in PC12 cells (2007), J. Neuroendocrinol., 19, 621-631.
[Terpstra 2007] Terpstra, B.T.; Collier, T.J.; Marchionini, D.M.; Levine, N.D.; Paumier, K.L.; Sortwell, C.E. Increased cell suspension concentration augments the survival rate of grafted tyrosine hydroxylase immunoreactive neurons (2007), J. Neurosci. Methods, 166, 13-19.
[Chevalier 2008] Chevalier, J.; Derkinderen, P.; Gomes, P.; Thinard, R.; Naveilhan, P.; Vanden Berghe, P.; Neunlist, M. Activity-dependent regulation of tyrosine hydroxylase expression in the enteric nervous system (2008), J. Physiol., 586, 1963-1975.
[Chen 2008] Chen, X.; Xu, L.; Radcliffe, P.; Sun, B.; Tank, A.W. Activation of tyrosine hydroxylase mRNA translation by cAMP in midbrain dopaminergic neurons (2008), Mol. Pharmacol., 73, 1816-1828.
[Zhang 2007b] Zhang, Y.; Xu, H.; He, J.; Yan, B.; Jiang, W.; Li, X.; Li, X.M. Quetiapine reverses altered locomotor activity and tyrosine hydroxylase immunoreactivity in rat caudate putamen following long-term haloperidol treatment (2007), Neurosci. Lett., 420, 66-71.
[Perfume 2007] Perfume, G.; Morgazo, C.; Nabhen, S.; Batistone, A.; Hope, S.I.; Bianciotti, L.G.; Vatta, M.S. Short-term regulation of tyrosine hydroxylase activity and expression by endothelin-1 and endothelin-3 in the rat posterior hypothalamus (2007), Regul. Pept., 142, 69-77.
[Wallace 2007] Wallace, L.J. A small dopamine permeability of storage vesicle membranes and end product inhibition of tyrosine hydroxylase are sufficient to explain changes occurring in dopamine synthesis and storage after inhibition of neuron firing (2007), Synapse, 61, 715-723.
[Jin 2008] Jin, C.M.; Yang, Y.J.; Huang, H.S.; Lim, S.C.; Kai, M.; Lee, M.K. Induction of dopamine biosynthesis by l-DOPA in PC12 cells: implications of L-DOPA influx and cyclic AMP (2008), Eur. J. Pharmacol., 591, 88-95.
[Tank 2008] Tank, A.W.; Xu, L.; Chen, X.; Radcliffe, P.; Sterling, C.R. Post-transcriptional regulation of tyrosine hydroxylase expression in adrenal medulla and brain (2008), Ann. N. Y. Acad. Sci., 1148, 238-248.
[Wang 2009] Wang, S.; Sura, G.R.; Dangott, L.J.; Fitzpatrick, P.F. Identification by hydrogen/deuterium exchange of structural changes in tyrosine hydroxylase associated with regulation (2009), Biochemistry, 48, 4972-4979.
[Lehtonen 2009] Lehtonen, S.; Maennistoe, P.T.; Raasmaja, A. Expression of tyrosine hydroxylase in the striatum of atipamezole-treated rats (2009), Eur. J. Pharm. Sci., 36, 602-604.
[Chow 2009] Chow, M.S.; Eser, B.E.; Wilson, S.A.; Hodgson, K.O.; Hedman, B.; Fitzpatrick, P.F.; Solomon, E.I. Spectroscopy and kinetics of wild-type and mutant tyrosine hydroxylase: mechanistic insight into O2 activation (2009), J. Am. Chem. Soc., 131, 7685-7698.
[James 2008] James, P.; Rivier, C.; Lee, S. Presence of corticotrophin-releasing factor and/or tyrosine hydroxylase in cells of a neural brain-testicular pathway that are labelled by a transganglionic tracer (2008), J. Neuroendocrinol., 20, 173-181.
[Lee 2008b] Lee, H.Y.; Naha, N.; Ullah, N.; Jin, G.Z.; Kong, I.K.; Koh, P.O.; Seong, H.H.; Kim, M.O. Effect of the co-administration of vitamin C and vitamin E on tyrosine hydroxylase and Nurr1 expression in the prenatal rat ventral mesencephalon (2008), J. Vet. Med. Sci., 70, 791-797.
[Talas 2009] Talas, Z.S.; Ozdemir, I.; Gok, Y.; Ates, B.; Yilmaz, I. Role of selenium compounds on tyrosine hydroxylase activity, adrenomedullin and total RNA levels in hearts of rats (2009), Regul. Pept., 159, 137-141.
[Daubner 2011] Daubner, S.C.; Le, T.; Wang, S. Tyrosine hydroxylase and regulation of dopamine synthesis (2011), Arch. Biochem. Biophys., 508, 1-12.
[Eser 2010] Eser, B.; Fitzpatrick, P. Measurement of intrinsic rate constants in the tyrosine hydroxylase reaction (2010), Biochemistry, 49, 645-652.
[Wang 2011] Wang, S.; Lasagna, M.; Daubner, S.C.; Reinhart, G.D.; Fitzpatrick, P.F. Fluorescence spectroscopy as a probe of the effect of phosphorylation at serine 40 of tyrosine hydroxylase on the conformation of its regulatory domain (2011), Biochemistry, 50, 2364-2370.
[Nakashima 2011] Nakashima, A.; Mori, K.; Kaneko, Y.S.; Hayashi, N.; Nagatsu, T.; Ota, A. Phosphorylation of the N-terminal portion of tyrosine hydroxylase triggers proteasomal digestion of the enzyme (2011), Biochem. Biophys. Res. Commun., 407, 343-347.
[Daubner 2013] Daubner, S.C.; Avila, A.; Bailey, J.O.; Barrera, D.; Bermudez, J.Y.; Giles, D.H.; Khan, C.A.; Shaheen, N.; Thompson, J.W.; Vasquez, J.; Oxley, S.P.; Fitzpatrick, P.F. Mutagenesis of a specificity-determining residue in tyrosine hydroxylase establishes that the enzyme is a robust phenylalanine hydroxylase but a fragile tyrosine hydroxylase (2013), Biochemistry, 52, 1446-1455.
[Zhang 2014] Zhang, S.; Huang, T.; Ilangovan, U.; Hinck, A.P.; Fitzpatrick, P.F. The solution structure of the regulatory domain of tyrosine hydroxylase (2014), J. Mol. Biol., 426, 1483-1497.
[Fatemi Tabatabaie 2017] Fatemi Tabatabaie, S.R.; Mehdiabadi, B.; Mori Bakhtiari, N.; Tabandeh, M.R. Silver nanoparticle exposure in pregnant rats increases gene expression of tyrosine hydroxylase and monoamine oxidase in offspring brain (2017), Drug Chem. Toxicol., 40, 440-447 .
[Chen 2017] Chen, Y.; Lian, Y.; Ma, Y.; Wu, C.; Zheng, Y.; Xie, N. The expression and significance of tyrosine hydroxylase in the brain tissue of Parkinsons disease rats (2017), Exp. Ther. Med., 14, 4813-4816 .
[Briggs 2014b] Briggs, G.; Bulley, J.; Dickson, P. Catalytic domain surface residues mediating catecholamine inhibition in tyrosine hydroxylase (2014), J. Biochem., 155, 183-193 .
[Parra 2016] Parra, L.A.; Baust, T.B.; Smith, A.D.; Jaumotte, J.D.; Zigmond, M.J.; Torres, S.; Leak, R.K.; Pino, J.A.; Torres, G.E. The molecular chaperone Hsc70 interacts with tyrosine hydroxylase to regulate enzyme activity and synaptic vesicle localization (2016), J. Biol. Chem., 291, 17510-17522 .
[Jorge-Finnigan 2017] Jorge-Finnigan, A.; Kleppe, R.; Jung-Kc, K.; Ying, M.; Marie, M.; Rios-Mondragon, I.; Salvatore, M.F.; Saraste, J.; Martinez, A. Phosphorylation at serine 31 targets tyrosine hydroxylase to vesicles for transport along microtubules (2017), J. Biol. Chem., 292, 14092-14107 .
[Ekhteiari Salmas 2018] Ekhteiari Salmas, R.; Durdagi, S.; Gulhan, M.F.; Duruyurek, M.; Abdullah, H.I.; Selamoglu, Z. The effects of pollen, propolis, and caffeic acid phenethyl ester on tyrosine hydroxylase activity and total RNA levels in hypertensive rats caused by nitric oxide synthase inhibition experimental, docking and molecular dynamic studies (2018), J. Biomol. Struct. Dyn., 36, 609-620 .
[Banerjee 2014] Banerjee, K.; Wang, M.; Cai, E.; Fujiwara, N.; Baker, H.; Cave, J.W. Regulation of tyrosine hydroxylase transcription by hnRNP K and DNA secondary structure (2014), Nat. Commun., 5, 5769 .
[Senthilkumaran 2016] Senthilkumaran, M.; Johnson, M.E.; Bobrovskaya, L. The effects of insulin-induced hypoglycaemia on tyrosine hydroxylase phosphorylation in rat brain and adrenal gland (2016), Neurochem. Res., 41, 1612-1624 .